Tetrabromobisphenol A degradation pathway (EAWAG Biocatalysis/Biodegradation Database)

3,3',5,5'-Tetrabromobisphenol A (TBP) is a chemical used in industry as a flame retardant treatment for paper and textiles as well as an additive during the manufacture of plastics, polymers and circuit boards. TBP is not believed to be carcinogenic or mutagenic to humans. However, TBP is toxic to life in aquatic envioronments and has a 50% lethal dose for fish of 0.4 or 0.54 mg/L and 50% effective concentration of 0.96 mg/L for Daphnia magna. A report on TBA and its derivatives has been produced by the International Programme on Chemical Safety.
TBP is nonvolatile and is not mobile in the soil partially because TBP is insoluble in water (<1 mg/liter) at a pH of 7.0. In soils with increased pH levels the solubility of TBP is significantly increased and can leach into and contaminate groundwater below contaminated soil.
This pathway is based on Ronen and Abeliovich, 2000 and Arbeli and Ronen, 2003.
Organisms known to start this pathway: Desulfovibrio sp. TBP1.

Reactions in order from the starting compound:
1. 3,3',5,5'-Tetrabromobisphenol A + 2H+ + 2e- => 3,3',5-Tribromobisphenol A + HBr; catalysed by 3,3',5,5'-tetrabromobisphenol A reductive dehalogenase (EC 1.97.1.-); rule bt0029: organoHalide to RH; reference: Ronen Z, Abeliovich A. Appl Environ Microbiol (2000) 66(6): 2372-7.
2. 3,3',5-Tribromobisphenol A + 2H+ + 2e- => 3,3'-Dibromobisphenol A + HBr; catalysed by 3,3',5-tribromobisphenol A reductive dehalogenase (EC 1.97.1.-); rule bt0029: organoHalide to RH; reference: Arbeli Z, Ronen Z. Biodegradation (2003) 14(6): 385-95.
3. 3,3'-Dibromobisphenol A + 2H+ + 2e- => 3-Monobromobisphenol A + HBr; catalysed by 3,3'-dibromobisphenol A reductive dehalogenase (EC 1.97.1.-); rule bt0029: organoHalide to RH; reference: Ronen Z, Abeliovich A. Appl Environ Microbiol (2000) 66(6): 2372-7.
4. 3-Monobromobisphenol A + 2H+ + 2e- => Bisphenol A + HBr; catalysed by 3-monobromobisphenol A reductive dehalogenase (EC 1.97.1.-); rule bt0029: organoHalide to RH; reference: Ronen Z, Abeliovich A. Appl Environ Microbiol (2000) 66(6): 2372-7.

Text map:
                           3,3',5,5'-Tetrabromobisphenol A
                                 anaerobic consortium
                                          |
                                          |
                                          | 3,3',5,5'-tetrabromobisphenol A
                                          | reductive dehalogenase
                                          |
                                          |
                                          V
                              3,3',5-Tribromobisphenol A
                                          |
                                          |
                                          |
                                          | 3,3',5-tribromobisphenol A
                                          | reductive dehalogenase
                                          |
                                          |
                                          |
                                          |
                                          V
                               3,3'-Dibromobisphenol A
                                          |
                                          |
                                          |
                                          | 3,3'-dibromobisphenol A
                                          | reductive dehalogenase
                                          |
                                          |
                                          |
                                          |
                                          V
                                3-Monobromobisphenol A
                                          |
                                          |
                                          | 3-monobromobisphenol A
                                          | reductive dehalogenase
                                          |
                                          |
                                          V
                                     Bisphenol A
                                          |
                                          |
                                          |
                                          |
                                          |
                                          |
                                          V
                                        to the
                                 Bisphenol A Pathway